MNXR181757: aldehyde dehydrogenase [NAD(P)+]

Reaction: decanoate + NADPH = NADP(+) + Phellandral + H2O
Not balanced or not checked.
Compounds:
- decanoate (MNXM1043; chebi:27689), C10H19O2, charge -1, SMILES CCCCCCCCCC(=O)[O-]
- NADPH (MNXM738702; chebi:57783), C21H26N7O17P3, charge -4, SMILES NC(=O)C1=CN([C@@H]2O[C@H](COP(=O)([O-])OP(=O)([O-])OC[C@H]3O[C@@H](N4C=NC5=C4N=CN=C5N)[C@H](OP(=O)([O-])[O-])[C@@H]3O)[C@@H](O)[C@H]2O)C=CC1
- NADP(+) (MNXM5; chebi:58349), C21H25N7O17P3, charge -3, SMILES NC(=O)C1=CC=C[N+]([C@@H]2O[C@H](COP(=O)([O-])OP(=O)([O-])OC[C@H]3O[C@@H](N4C=NC5=C4N=CN=C5N)[C@H](OP(=O)([O-])[O-])[C@@H]3O)[C@@H](O)[C@H]2O)=C1
- Phellandral (MNXM74856; chebi:167401), C10H16O, charge 0, SMILES CC(C)C1CC=C(C=O)CC1
- H2O (WATER; mnx:WATER), H2O, charge 0, SMILES [H]O[H]
EC numbers: 1.2.1.5 (aldehyde dehydrogenase [NAD(P)(+)])

The same reaction in each source database:
- ModelSEED rxn36440 (aldehyde dehydrogenase [NAD(P)+]; ALDEHYDE-DEHYDROGENASE-NADORNOP+-RXN.c.metaexp.CPD-12467_CPD-3617_NADP_NADPH; ALDH; aldehyde:NAD(P)+ oxidoreductase): H2O + NADP + 2 H+ + 4-isopropylcyclohexenecarbaldehyde = NADPH + Decanoate
